Organism: Homo sapiens
Category: Metabolite Pathway / Drug Action

Summary
Gemfibrozil is an FDA-approved fibric acid agent (fibrate) to manage hypertriglyceridemia (particularly in type IV and V hyperlipidemia). Gemfibrozil is available in 600 mg oral tablets. The recommended dose for hypertriglyceridemia is 600 mg orally every 12 hours. It is recommended to take the medication 30 minutes before morning and evening meals. Gemfibrozil acts in the nucleus where is activates the peroxisome proliferator-activated receptor alpha (PPARα). PPARα binds to the retinoic acid receptor alpha (RXRα). This PPARα-RXRα complex regulate gene transcription/translation of proteins and enzymes involved lipolysis, fatty acid transport and biosynthesis, vLDL and HDL synthesis. Fatty acid biosynthesis is decreased due to the decrease expression of the enzyme acetyl-coA carboxylase. This enzyme is involved in one of the first steps in fatty acid synthesis by converting acetyl-coA to malonyl coA. Fatty acid uptake from the plasma into the liver is increased. This is because there is an upregulation of the fatty acid transporter. This decreases the amount of circulating fatty acids. Fatty acid metabolism is also increased due to upregulation of acyl coA synthase, an enzyme involved in fatty acid oxidation. These 3 alterations ultimately decrease fatty acids in the body, making less fatty acids available for triglyceride synthesis. Gemfibrozil also increases HDL synthesis by upregulating apolipoprotein A1 (APOA1) and apolipoproteins A2 (APOA2), which forms part of HDL. HDL is considered good cholesterol. VLDL and LDL are considered bad cholesterol. These levels are decreased due to downregulation of APOB which forms part of triglyceride-rich vLDL and LDL. Finally, triglyceride levels are decreased by 30%-60% via upregulation of lipoprotein lipase (LPL). LPL hydrolyses triglyceride, thus breaking it down. Other proteins that affect LPL are also altered. For instance, APOA5 activates LPL and it’s expression is increased with gemfibrozil. APOC3 inhibits lipolysis by inhibiting LPL, therefore, gemfibrozil decreases the expression of APOC3. Overall, gemfibrozil lowers LDL-C, total-C, triglycerides, and Apo B, while increasing HDL-C. Dyspepsia was reported in approximately 20 percent of patients on gemfibrozil. The most common reported adverse effects are fatigue, rash, atrial fibrillation, eczema, abdominal pain, nausea, vomiting, diarrhea, vertigo, constipation, and headache.

Proteins
Retinoic acid receptor RXR-alpha (RXRA, P19793); Apolipoprotein A-V (APOA5, Q6Q788); Lipoprotein lipase (LPL, P06858); Peroxisome proliferator-activated receptor alpha (PPARA, Q07869); Acyl-coenzyme A synthetase ACSM2A, mitochondrial (ACSM2A, Q08AH3); Long-chain fatty acid transport protein 1 (SLC27A1, Q6PCB7); Acetyl-CoA carboxylase 1 (ACACA, Q13085); Apolipoprotein A-I (APOA1, P02647); Apolipoprotein B-100 (APOB, P04114); Transporter; Transport protein; Acetyl-CoA carboxylase

Genes in the diagram
APOC3, APOA2

Compounds and other labels in the diagram
Biotin; Coenzyme A; diacylglycerol; Fatty acid; Fatty Acids; Gemfibrozil; Magnesium; Manganese; Triglyceride; Water

References
PMID 32644645, PMID 31613536, PMID 9808609, PMID 31424850, PMID 19263263, PMID 7684926, PMID 7981125, PMID 2159111, PMID 18619963, PMID 14702039, PMID 1310259

Pathway: Gemfibrozil Action Pathway (SMP0125290, PW126834)